Organism: Homo sapiens
Source: CORUM
Cell line: C2C12 myotube
Purification: coimmunoprecipitation
Reference: PMID 9659901

Subunits (3):
- CREBBP (CREB binding lysine acetyltransferase): CREB-binding protein
- MYOD1 (myogenic differentiation 1): Myoblast determination protein 1
- KAT2B (lysine acetyltransferase 2B): Histone acetyltransferase KAT2B

Complex: CREBBP-KAT2B-MYOD1 complex
The transcriptional coactivators p300 and CBP are considered as functional homologs, the authors refer to them as p300/CBP. We used CBP.
Synonyms: p300/CBP-PCAF-MyoD complex
Functions: DNA-templated transcription; skeletal muscle tissue development
